OptFlux repository model iBP722: Starch and sucrose metabolism
Organism: an organism that the file does not name
2 reactions and 2 genes.
The model file names no subsystems; reactions are grouped by the subsystem or pathway that their identifiers have in BiGG, VMH, KEGG or MetaCyc, so a group may be only a fragment of its pathway.

1. UDP-glucose glucophosphohydrolase, EC 3.6.1.45
   UDP-glucose + H2O → D-Glucose 1-phosphate + UMP  (cytosol)
   Genes: Asuc_1925

2. maltose glucohydrolase, EC 3.2.1.20
   H2O + Maltose ⇌ 2 D-Glucose  (cytosol)
   Genes: Asuc_0149